MNXR173322: Melibiitol galactohydrolase

Reaction: alpha-D-galactose + D-sorbitol = alpha-D-Galp-(1->6)-D-Glc-OH + H2O
Mass and charge balanced.
EC numbers: 3.2.1.22 (alpha-galactosidase)

The same reaction in each source database:
- ModelSEED rxn15380 (Melibiitol galactohydrolase; R02926): H2O + Melibiitol = Sorbitol + alpha-D-Galactose
